Text mining of the figure suggests these Homo sapiens genes: AN, MTOR, IGF1, IGF1R

Caption: Overview of cellular mechanisms of metformin in cancer. Metformin inhibits mitochondria complex I, stimulates the adenosine monophosphate-activated protein kinase signaling pathway, and/or inhibits the insulin signaling pathway. Blue lines represent activated pathways while red lines represent inhibitory pathways. AMPK: Adenosine monophosphate-activated protein kinase; ACC: Acetyl-CoA carboxylase; HIF-1α: Hypoxia-inducible factor-1 alpha; IGF: Insulin growth factor; IGF-1: Insulin-like growth factor-1; IGF-1R: Insulin-like growth factor-1 receptor; IR: Insulin receptor; IL-1: Interleukin 1; IL-6: Interleukin-6; NF-κB: Nuclear factor kappa; OCT1: Organic cation transporter 1; ROS: Reactive oxygen species; STAT: Signal transducer and activator of transcription; AMP: Adenosine monophosphate; ATP: Adenosine triphosphate; PI3K: Phosphoinositide 3-kinase; mTOR: Mechanistic target of rapamycin.
Paper: Repurposing metformin for the treatment of gastrointestinal cancer. Ademar Dantas Cunha Júnior, et al. World J Gastroenterol. 2021 May 7;27(17):1883-1904. PMC8108031, F1
Pathway figure: Repurposing metformin for the treatment of gastrointestinal cancer
